RHEA:67240: (R)-S-adenosyl-L-methionine hydrolase (adenosine-forming)

Enzyme classification: EC 3.13.2.3, (R)-S-adenosyl-L-methionine hydrolase (adenosine-forming)
Equation: (R)-S-adenosyl-L-methionine + H2O = adenosine + L-methionine + H(+)
Left side:
- (R)-S-adenosyl-L-methionine [(R)-S-adenosyl-L-methionine zwitterion]: CHEBI:142093; formula C15H23N6O5S, charge 1; SMILES C[S@+](CC[C@H]([NH3+])C(=O)[O-])C[C@H]1O[C@@H](n2cnc3c(N)ncnc32)[C@H](O)[C@@H]1O
- H2O [water]: CHEBI:15377; formula H2O, charge 0; SMILES O
Right side:
- adenosine: CHEBI:16335; formula C10H13N5O4, charge 0; SMILES Nc1ncnc2c1ncn2[C@@H]1O[C@H](CO)[C@@H](O)[C@H]1O
- L-methionine [L-methionine zwitterion]: CHEBI:57844; formula C5H11NO2S, charge 0; SMILES CSCC[C@H]([NH3+])C(=O)[O-]
- H(+) [hydron]: CHEBI:15378; formula H, charge 1; SMILES [H+]
Reaction SMILES (left to right): C[S@+](CC[C@H]([NH3+])C(=O)[O-])C[C@H]1O[C@@H](N2C=NC3=C2N=CN=C3N)[C@H](O)[C@@H]1O.[H]O[H]>>NC1=C2N=CN([C@@H]3O[C@H](CO)[C@@H](O)[C@H]3O)C2=NC=N1.CSCC[C@H]([NH3+])C(=O)[O-].[H+]
Status: approved, chemically balanced.

Enzymes curated in Swiss-Prot (6 proteins, 6 organisms):
- Methanocaldococcus jannaschii (strain ATCC 43067 / DSM 2661 / JAL-1 / JCM 10045 / NBRC 100440) (Methanococcus jannaschii): MJ1651, (R)-S-adenosyl-L-methionine hydrolase (Q59045; experimental; PMID:36996195)
- Salinispora tropica (strain ATCC BAA-916 / DSM 44818 / JCM 13857 / NBRC 105044 / CNB-440): Strop_1405, (R)-S-adenosyl-L-methionine hydrolase (A4X4S2; physiological direction left-to-right; experimental; PMID:32776704)
- Streptomyces sp: flA1, Fluorinase (W0W999; experimental; PMID:36996195)
- Thermus thermophilus (strain ATCC 27634 / DSM 579 / HB8): TTHA0338, (R)-S-adenosyl-L-methionine hydrolase (Q5SLF5; experimental; PMID:36996195)
- Pyrococcus horikoshii (strain ATCC 700860 / DSM 12428 / JCM 9974 / NBRC 100139 / OT-3): PH0463, (R)-S-adenosyl-L-methionine hydrolase (O58212; physiological direction left-to-right; curator inference; PMID:18551689)
- Salinispora arenicola (strain CNS-205): Sare_1364, (R)-S-adenosyl-L-methionine hydrolase (A8M783; physiological direction left-to-right; curator inference; PMID:18720493, PMID:19739191)

Literature: PMID:36996195, PMID:32776704
